BioModels BIOMD0000000023: Rohwer2001_Sucrose

Organism: Saccharum officinarum
Publication: PMID 11513743
Annotated as: GO:0005986, KEGG map00500

SBML Level 2 code generated for the JWS Online project by Jacky Snoep using PySCeS .
Run this model online at http://jjj.biochem.sun.ac.za .
To cite JWS Online please refer to: Olivier, B.G. and Snoep, J.L. (2004) Web-based modelling using JWS Online , Bioinformatics, 20:2143-2144.

Compartments: cell (size 1) GO:0005623

Species
- Fru: initial 1; CHEBI:15824; KEGG C00095
- Glc: initial 1; CHEBI:17634; KEGG C00031
- HexP: initial 1; CHEBI:16218; CHEBI:15946; CHEBI:14314; KEGG C00029; KEGG C00668; KEGG C00085; KEGG C00103; CHEBI:18066
- Suc6P: initial 1; CHEBI:16308; KEGG C02591
- Suc: initial 1; CHEBI:17992; KEGG C00089
- Sucvac: initial 0; fixed; CHEBI:17992; KEGG C00089
- glycolysis: initial 0; fixed; KEGG C05378; CHEBI:28013
- phos: initial 5.1; fixed; CHEBI:18367; KEGG C00009
- UDP: initial 0.2; fixed; CHEBI:17659; KEGG C00015
- ADP: initial 0.2; fixed; CHEBI:16761; KEGG C00008
- ATP: initial 1; fixed; CHEBI:15422; KEGG C00002
- Glcex: initial 5; fixed; CHEBI:17634; KEGG C00031
- Fruex: initial 5; fixed; CHEBI:15824; KEGG C00095

Reactions
1. v1: Fruex <=> Fru
   rate = compartment * Vmax1 * Fruex / (Km1Fruex * (1 + Fru / Ki1Fru) + Fruex)
   with Vmax1 = 0.286, Km1Fruex = 0.2, Ki1Fru = 1
   GO:0015755
2. v2: Glcex <=> Glc
   rate = compartment * Vmax2 * Glcex / (Km2Glcex * (1 + Glc / Ki2Glc) + Glcex)
   with Vmax2 = 0.286, Km2Glcex = 0.2, Ki2Glc = 1
   GO:0015758
3. v3: ATP + Glc <=> HexP + ADP
   modifier: Fru (lowers the rate)
   rate = compartment * Vmax3 * Glc / Km3Glc * ATP / Km3ATP / ((1 + ATP / Km3ATP) * (1 + Glc / Km3Glc + Fru / Km4Fru + 0.113 * HexP / Ki3G6P + 0.0575 * HexP / Ki4F6P))
   with Vmax3 = 0.197, Km3Glc = 0.07, Km3ATP = 0.25, Km4Fru = 10, Ki3G6P = 0.1, Ki4F6P = 10
   EC 2.7.1.2, KEGG R00299
4. v4: Fru + ATP <=> HexP + ADP
   modifier: Glc (lowers the rate)
   rate = compartment * Vmax4 * Fru / Km4Fru * ATP / Km4ATP / ((1 + ATP / Km4ATP) * (1 + Glc / Km3Glc + Fru / Km4Fru + 0.113 * HexP / Ki3G6P + 0.0575 * HexP / Ki4F6P))
   with Vmax4 = 0.197, Km4Fru = 10, Km4ATP = 0.25, Km3Glc = 0.07, Ki3G6P = 0.1, Ki4F6P = 10
   EC 2.7.1.4, KEGG R03920, KEGG R00760
5. v5: Fru + ATP <=> HexP + ADP
   rate = compartment * Vmax5 / (1 + Fru / Ki5Fru) * Fru / Km5Fru * ATP / Km5ATP / (1 + Fru / Km5Fru + ATP / Km5ATP + Fru * ATP / (Km5Fru * Km5ATP) + ADP / Ki5ADP)
   with Vmax5 = 0.164, Ki5Fru = 12, Km5Fru = 0.1, Km5ATP = 0.085, Ki5ADP = 2
   EC 2.7.1.4, KEGG R00760
6. v6: 2 HexP <=> UDP + Suc6P
   modifier: phos (lowers the rate)
   rate = compartment * Vmax6f * (0.0575 * HexP * 0.8231 * HexP - Suc6P * UDP / Keq6) / (0.0575 * HexP * 0.8231 * HexP * (1 + Suc6P / Ki6Suc6P) + Km6F6P * (1 + phos / Ki6Pi) * (0.8231 * HexP + Ki6UDPGlc) + Km6UDPGlc * 0.0575 * HexP + Vmax6f / (Vmax6r * Keq6) * (Km6UDP * Suc6P * (1 + 0.8231 * HexP / Ki6UDPGlc) + UDP * (Km6Suc6P * (1 + Km6UDPGlc * 0.0575 * HexP / (Ki6UDPGlc * Km6F6P * (1 + phos / Ki6Pi))) + Suc6P * (1 + 0.0575 * HexP / Ki6F6P))))
   with Vmax6f = 0.379, Keq6 = 10, Ki6Suc6P = 0.07, Km6F6P = 0.6, Ki6Pi = 3, Ki6UDPGlc = 1.4, Km6UDPGlc = 1.8, Vmax6r = 0.2, Km6UDP = 0.3, Km6Suc6P = 0.1, Ki6F6P = 0.4
   EC 2.4.1.14, KEGG R00766
7. v7: Suc6P <=> Suc + phos
   rate = compartment * Vmax7 * Suc6P / (Km7Suc6P + Suc6P)
   with Vmax7 = 0.5, Km7Suc6P = 0.1
   EC 3.1.3.24, KEGG R00805
8. v8: HexP + Fru <=> Suc + UDP
   rate = compartment * (-Vmax8f) * (Suc * UDP - Fru * 0.8231 * HexP / Keq8) / (Suc * UDP * (1 + Fru / Ki8Fru) + Km8Suc * (UDP + Ki8UDP) + Km8UDP * Suc + Vmax8f / (Vmax8r * Keq8) * (Km8UDPGlc * Fru * (1 + UDP / Ki8UDP) + 0.8231 * HexP * (Km8Fru * (1 + Km8UDP * Suc / (Ki8UDP * Km8Suc)) + Fru * (1 + Suc / Ki8Suc))))
   with Vmax8f = 0.677, Keq8 = 5, Ki8Fru = 4, Km8Suc = 50, Ki8UDP = 0.3, Km8UDP = 0.3, Vmax8r = 0.3, Km8UDPGlc = 0.3, Km8Fru = 4, Ki8Suc = 40
   EC 2.4.1.13, KEGG R00806
9. v9: Suc <=> Fru + Glc
   rate = compartment * Vmax9 / (1 + Glc / Ki9Glc) * Suc / (Km9Suc * (1 + Fru / Ki9Fru) + Suc)
   with Vmax9 = 0.372, Ki9Glc = 15, Km9Suc = 10, Ki9Fru = 15
   EC 3.2.1.26, EC 3.2.1.48, EC 3.2.1.20, KEGG R00802
10. v10: HexP <=> glycolysis
   rate = compartment * Vmax10 * 0.0575 * HexP / (Km10F6P + 0.0575 * HexP)
   with Vmax10 = 0.1, Km10F6P = 0.2
   GO:0006096
11. v11: Suc <=> Sucvac
   rate = compartment * Vmax11 * Suc / (Km11Suc + Suc)
   with Vmax11 = 1, Km11Suc = 100
   GO:0015770